One subsystem of Ankrah2021 - Genome scale metabolic model of Drosophila gut microbe Acetobacter tropicalis (BioModels MODEL2002040004), a genome-scale metabolic model of Acetobacter tropicalis: 10 reactions and 8 genes.

1. UDP-N-acetylglucosamine 1-carboxyvinyltransferase, EC 2.5.1.7
   Phosphoenolpyruvate + UDP-N-acetyl-D-glucosamine → Phosphate + UDP-N-acetyl-3-O-(1-carboxyvinyl)-D-glucosamine  (cytoplasm)
   Genes: AtDm6_0302

2. UDP-N-acetylenolpyruvoylglucosamine reductase, EC 1.3.1.98
   H+ + NADPH + UDP-N-acetyl-3-O-(1-carboxyvinyl)-D-glucosamine → NADP+ + UDP-N-acetylmuramate  (cytoplasm)
   Genes: AtDm6_2036

3. UDP-N-acetylmuramoyl-L-alanine synthetase, EC 6.3.2.8
   L-Alanine + ATP + UDP-N-acetylmuramate → ADP + H+ + Phosphate + UDP-N-acetylmuramoyl-L-alanine  (cytoplasm)
   Genes: AtDm6_2035

4. UDP-N-acetylmuramoyl-L-alanyl-D-glutamate synthetase, EC 6.3.2.9
   ATP + D-Glutamate + UDP-N-acetylmuramoyl-L-alanine → ADP + H+ + Phosphate + UDP-N-acetylmuramoyl-L-alanyl-D-glutamate  (cytoplasm)
   Genes: AtDm6_2032

5. UDP-N-acetylmuramoyl-L-alanyl-D-glutamyl-meso-2,6-diaminopimelate synthetase, EC 6.3.2.13
   meso-2,6-Diaminoheptanedioate + ATP + UDP-N-acetylmuramoyl-L-alanyl-D-glutamate → ADP + H+ + Phosphate + UDP-N-acetylmuramoyl-L-alanyl-D-gamma-glutamyl-meso-2,6-diaminopimelate  (cytoplasm)
   Genes: AtDm6_2029

6. UDP-N-acetylmuramoyl-L-alanyl-D-glutamyl-meso-2,6-diaminopimeloyl-D-alanyl-D-alanine synthetase, EC 6.3.2.15
   D-Alanyl-D-alanine + ATP + UDP-N-acetylmuramoyl-L-alanyl-D-gamma-glutamyl-meso-2,6-diaminopimelate → ADP + H+ + Phosphate + UDP-N-acetylmuramoyl-L-alanyl-D-glutamyl-meso-2,6-diaminopimeloyl-D-alanyl-D-alanine  (cytoplasm)
   Genes: AtDm6_2030

7. Phospho-N-acetylmuramoyl-pentapeptide-transferase (meso-2,6-diaminopimelate), EC 2.7.8.13
   Undecaprenyl phosphate + UDP-N-acetylmuramoyl-L-alanyl-D-glutamyl-meso-2,6-diaminopimeloyl-D-alanyl-D-alanine → Undecaprenyl-diphospho-N-acetylmuramoyl-L-alanyl-D-glutamyl-meso-2,6-diaminopimeloyl-D-alanyl-D-alanine + UMP  (cytoplasm)
   Genes: AtDm6_2031

8. UDP-N-acetylglucosamine-N-acetylmuramyl-(pentapeptide)pyrophosphoryl-undecaprenol N-acetylglucosamine transferase, EC 2.4.1.227
   UDP-N-acetyl-D-glucosamine + Undecaprenyl-diphospho-N-acetylmuramoyl-L-alanyl-D-glutamyl-meso-2,6-diaminopimeloyl-D-alanyl-D-alanine → H+ + Undecaprenyl-diphospho-N-acetylmuramoyl-(N-acetylglucosamine)-L-ala-D-glu-meso-2,6-diaminopimeloyl-D-ala-D-ala + UDP  (cytoplasm)
   Genes: AtDm6_2034

9. Phospho-N-acetylmuramoyl-pentapeptide-transferase (gamma-glutamate), EC 2.7.8.13
   UDP-N-acetylmuramoyl-L-alanyl-D-glutamyl-L-lysyl-D-alanyl-D-alanine + Undecaprenyl phosphate ⇌ Undecaprenyl-diphospho-N-acetylmuramoyl-L-alanyl-gamma-D-glutamyl-L-lysyl-D-alanyl-D-alanine + UMP  (cytoplasm)
   Genes: AtDm6_2031

10. UDP-N-acetylglucosamine-N-acetylmuramyl-(pentapeptide)pyrophosphoryl-undecaprenol N-acetylglucosamine transferase, EC 2.4.1.227
   Undecaprenyl-diphospho-N-acetylmuramoyl-L-alanyl-gamma-D-glutamyl-L-lysyl-D-alanyl-D-alanine + UDP-N-acetyl-D-glucosamine ⇌ H+ + Undecaprenyl-diphospho-N-acetylmuramoyl-(N-acetylglucosamine)-L-alanyl-gamma-D-glutamyl-L-lysyl-D-alanyl-D-alanine + UDP  (cytoplasm)
   Genes: AtDm6_2034

Genes: AtDm6_0302, AtDm6_2036, AtDm6_2035, AtDm6_2032, AtDm6_2029, AtDm6_2030, AtDm6_2031, AtDm6_2034

Subsystem: Peptidoglycan Biosynthesis